Triglyceride Catabolic Process 1 (Mouse)
GO-CAM causal activity model. Organism: Mus musculus.
Gene products: Abhd5, Fabp1, Fabp4, Lipe, Mgll, Pnpla2

Activities in causal order:
1. triacylglycerol lipase activity, enabled by Lipe [PMID 16679289]
   water + triglyceride => 1,2-diacyl-sn-glycerol + long-chain fatty acid anion
   part of: triglyceride catabolic process [PMID 16679289, PMID 17074755]
   provides input for step 5 (Lipe diacylglycerol lipase activity)
2. lipase activator activity, enabled by Fabp4 [PMID 38216738]
   input: Lipe
   occurs in: lipid droplet [PMID 38216738]
   part of: triglyceride catabolic process [PMID 38216738]
   directly positively regulates (+) step 5 (Lipe diacylglycerol lipase activity) [PMID 38216738]
3. lipase activator activity, enabled by Abhd5 [PMID 16679289, PMID 23066022]
   directly positively regulates (+) step 4 (Pnpla2 triacylglycerol lipase activity) [PMID 16679289, PMID 23066022]
4. triacylglycerol lipase activity, enabled by Pnpla2 [PMID 16679289, PMID 23066022]
   water + triglyceride => long-chain fatty acid anion + 1,2-diacyl-sn-glycerol
   occurs in: lipid droplet [PMID 15550674]
   part of: triglyceride catabolic process [PMID 16679289]
   provides input for step 5 (Lipe diacylglycerol lipase activity)
5. diacylglycerol lipase activity, enabled by Lipe [PMID 23066022]
   water + 1,2-diacyl-sn-glycerol => 2-monoglyceride + long-chain fatty acid anion
   occurs in: lipid droplet [PMID 16188906]
   part of: triglyceride catabolic process [PMID 23066022]
   provides input for step 6 (Mgll monoacylglycerol lipase activity); step 7 (Fabp1 lipid transfer activity)
6. monoacylglycerol lipase activity, enabled by Mgll [PMID 21454566, PMID 9341166]
   water + 2-monoglyceride => glycerol + long-chain fatty acid anion
   occurs in: lipid droplet [PMID 28119423]
   part of: triglyceride catabolic process [PMID 21454566]
   provides input for step 7 (Fabp1 lipid transfer activity)
7. lipid transfer activity, enabled by Fabp1 [PMID 12670956]
   input: long-chain fatty acid anion
   occurs in: cytosol [PMID 12670956]
   part of: lipid transport [PMID 12670956]